Phosphopantothenate--cysteine ligase (gene PPCS, UniProt Q9HAB8, HMDBP03007, locus 1p34.2); also called PPC synthetase, Phosphopantothenoylcysteine synthetase

Organism: Homo sapiens
Type: enzyme
EC: 6.3.2.51
General function: Coenzyme transport and metabolism
Specific function: Catalyzes the first step in the biosynthesis of coenzyme A from vitamin B5, where cysteine is conjugated to 4'-phosphopantothenate to form 4-phosphopantothenoylcysteine.
Domains: DFP (PF04127)

Reactions
reaction R04230 (experimental data)
reaction R04231 (experimental data)

Pathways
coenzyme A biosynthesis; Pantothenate and CoA Biosynthesis (SMP00027); Pantothenate and CoA biosynthesis (map00770)

Associated metabolites
D-4'-Phosphopantothenate; L-Cysteine; 4'-Phosphopantothenoylcysteine; Adenosine monophosphate; Cytidine triphosphate; Cytidine monophosphate; Pyrophosphate; Adenosine triphosphate; Phosphate

Gene Ontology
Biological process: coenzyme A biosynthetic process; pantothenate metabolic process; coenzyme biosynthetic process
Cellular component: cytosol
Molecular function: phosphopantothenate--cysteine ligase activity

References
PMID 14702039, PMID 15489334, PMID 16710414, PMID 11923312, PMID 12906824